Ortholog: diphosphomevalonate decarboxylase
KEGG ortholog K01597
Symbol: MVD, mvaD
EC: 4.1.1.33

Reactions catalysed:
- ATP + (R)-5-Diphosphomevalonate <=> ADP + Orthophosphate + Isopentenyl diphosphate + CO2 (R01121)

Pathways:
- Terpenoid backbone biosynthesis (map00900)
- Metabolic pathways (map01100)
- Biosynthesis of secondary metabolites (map01110)

Modules:
- C5 isoprenoid biosynthesis, mevalonate pathway (M00095)

Diseases:
- Porokeratosis (H01933)

Functional classification:
- Enzymes > 4. Lyases > 4.1  Carbon-carbon lyases > 4.1.1  Carboxy-lyases > 4.1.1.33  diphosphomevalonate decarboxylase

Genes in model organisms:
- Homo sapiens (human): MVD
- Mus musculus (house mouse): Mvd
- Drosophila melanogaster (fruit fly): Mvd
- Caenorhabditis elegans (nematode): Y48B6A.13
- Saccharomyces cerevisiae (budding yeast): MVD1
- Arabidopsis thaliana (thale cress): MVD1, AT3G54250
- Rattus norvegicus (rat): Mvd
- Danio rerio (zebrafish): mvda
- Schizosaccharomyces pombe (fission yeast): mvd1
- Oryza sativa japonica (Japanese rice): 112936091, 4328034

Cross-references:
- COG: COG3407
- GO: 0004163

References:
- Cordier H et al. Heterologous expression in Saccharomyces cerevisiae of an Arabidopsis thaliana cDNA encoding mevalonate diphosphate decarboxylase. Plant Mol Biol 39:953-67 (1999) doi:10.1023/a:1006181720100
